Organism: Homo sapiens

Regulation collected from pathway and interaction resources:
Signalling regulators without a cited paper, each activates [this gene product]: FGFR2 [Wang]; NEK3, PRKAA2, RPS6KA4, TRIB3 [PhosphoNetworks, Wang]
AR (Androgen receptor) regulates transcription of [this gene product] [HTRIdb; PMID 20610535]
FOXP3 (Forkhead box protein P3) regulates transcription of [this gene product] [HTRIdb; PMID 20554955]
Binding partners, no direction known: DAPK3 [HINT, IntAct; PMID 32707033, 33961781, 35271311]

Intercellular roles and location: intracellular, tight junction

Target: LUZP1
Identifier: Q86V48
Protein name: Leucine zipper protein 1